RbsR2 regulon
Bifidobacterium longum NCC2705, RegPrecise 3

Biological process: Ribonucleoside utilization
Effector: Ribose
Regulator family: LacI
Regulator locus tag: BL1768
Regulog: RbsR2 - Bifidobacteriaceae
Regulator type: Transcription factor
Size: 4 genes in 1 operons
Method: comparative genomics reconstruction; positions are relative to the first gene's start codon

Regulated operons:
- BL1769-rihC-rihP-rbsK. Sites: TTGGTAAAAGGTTATATCAT at -109 (score 6.1); TTGATTAAACGTTTTATCAA at -77 (score 6.5). Genes: BL1769: Acyl-CoA N-acyltransferase; rihC (BL1770): Non-specific ribonucleoside hydrolase (EC 3.2.-.-); rihP (BL1771): Predicted ribonucleoside transporter, DcuC family; rbsK (BL1772): Ribokinase (EC 2.7.1.15).
